Possible Homo sapiens genes, matched automatically to the figure's text: CCNE2, CDKN1A, CDKN1B, CCNA1, TP53, CDK2, ARID3A, E2F1, CCNE1, CCNA2, E2F7, E2F8

Caption: Cancer pathway gene set targeted only by natural products for a cancer driver target. Another Reactome functional interaction network (TP53 Regulates Transcription of Genes Involved in G1 Cell Cycle Arrest) targeted only by NPs at <100 nM (green border). No FDA-approved cancer drugs target this pathway with < 100 nM evidence. Cancer drivers are shown in yellow. In this pathway the NP target is also a cancer driver. Dashed lines are predicted interactions.
Paper: Natural Product Target Network Reveals Potential for Cancer Combination Therapies. Steven R. Chamberlin, et al. Front Pharmacol. 2019;10:557. PMC6555193, F4
Pathway figure: Cancer pathway gene set targeted only by natural products for a cancer driver target
